Organism: Homo sapiens
EC: 3.6.1.-, 3.6.1.77
Location: Peroxisome
General function: Involved in hydrolase activity
Specific function: Coenzyme A diphosphatase which mediates the cleavage of CoA, CoA esters and oxidized CoA with similar efficiencies, yielding 3',5'-ADP and the corresponding 4'-phosphopantetheine derivative as products. CoA into 3',5'-ADP and 4'- phosphopantetheine. Has no activity toward NDP-sugars, CDP- alcohols, (deoxy)nucleoside 5'-triphosphates, nucleoside 5'-di or monophosphates, diadenosine polyphosphates, NAD, NADH, NADP, NADPH or thymidine-5'-monophospho-p-nitrophenyl ester. May be required to eliminate oxidized CoA from peroxisomes, or regulate CoA and acyl-CoA levels in this organelle in response to metabolic demand
Domains: NUDIX (PF00293)

Associated metabolites:
Magnesium; Manganese; NAD; NADH; NADP; NADPH; Palmityl-CoA; Heptadecanoyl CoA; Stearoyl-CoA; Eicosanoyl-CoA; Acetyl-CoA; Propionyl-CoA; Butyryl-CoA; Pentanoyl-CoA; Heptanoyl-CoA; Octanoyl-CoA; Nonanoyl-CoA; Decanoyl-CoA (n-C10:0CoA); Undecanoyl-CoA; Lauroyl-CoA; Tetracosanoyl-CoA; Crotonoyl-CoA; Glutaconyl-CoA; trans-2-Hexenoyl-CoA; (2E)-Octenoyl-CoA; (2E)-Decenoyl-CoA; (2E)-Tetradecenoyl-CoA; 3Z-dodecenoyl-CoA; (2E)-Dodecenoyl-CoA; Isobutyryl-CoA; 2-Methylhexanoyl-CoA; Isovaleryl-CoA; Pristanoyl-CoA; 2-Methylbutyryl-CoA; Acrylyl-CoA; (2E)-Hexadecenoyl-CoA; trans-Octadec-2-enoyl-CoA; Hexanoyl-CoA

Gene Ontology:
Function: cation binding; hydrolase activity; ion binding; catalytic activity; manganese ion binding; binding; hydrolase activity, acting on acid anhydrides, in phosphorus-containing anhydrides; hydrolase activity, acting on acid anhydrides; magnesium ion binding; transition metal ion binding; metal ion binding
Process: nucleobase, nucleoside and nucleotide metabolic process; cellular nitrogen compound metabolic process; nucleobase, nucleoside, nucleotide and nucleic acid metabolic process; nitrogen compound metabolic process; metabolic process; nucleoside diphosphate metabolic process; nucleotide metabolic process; nucleoside phosphate metabolic process

References:
PMID 15616553, PMID 11415433

Protein: Peroxisomal coenzyme A diphosphatase NUDT7 (gene NUDT7, UniProt P0C024, HMDBP08783, locus 16q23.1); also called Nucleoside diphosphate-linked moiety X motif 7, Nudix motif 7